Organism: Mus musculus

Ligands in cell-cell communication lists:
- Efna1 (Ephrin-A1): listed by OmniPath ligrecextra; stimulation; PMID 15114347, 24003208, 8755474, 22568954, 11114742, 9330863, 23331499, 9576626
- Efna2 (Ephrin-A2): listed by OmniPath ligrecextra; stimulation; PMID 10531456, 15114347, 24003208, 11114742, 9330863, 23331499, 10072375, 9576626
- Efna3 (Ephrin-A3): listed by OmniPath ligrecextra; stimulation; PMID 15114347, 24003208, 11114742, 10516308, 9330863, 23331499, 9576626
- Efna4 (Ephrin-A4): listed by OmniPath ligrecextra; stimulation; PMID 15114347, 24003208, 8755474, 10607706, 22568954, 11114742, 9330863, 23331499, 9576626
- Efna5 (Ephrin-A5): listed by OmniPath ligrecextra; stimulation; PMID 10531456, 15114347, 24003208, 11114742, 9330863, 23331499, 18988627, 9267020

Receptor: E9PUQ0